TRAF7 modulation of NF-kappa-B via IKBKG and NEMO K-29 ubquitination (Human)
Organism: Homo sapiens
Type: Gene Ontology causal activity model
Gene products: CHUK, IKBKB, IKBKG, NFKB1, NFKBIA, RELA, TRAF7

Steps, upstream to downstream:
1. ubiquitin protein ligase activity, enabled by TRAF7 [direct assay: PMID 21518757]
   input: IKBKG [PMID 21518757]; RELA [PMID 21518757]
   occurs in: cytoplasm [PMID 21518757]
   part of: protein K29-linked ubiquitination (part of positive regulation of ubiquitin-dependent protein catabolic process) [PMID 21518757]
   directly negatively regulates (-) step 2 (IKBKG signaling adaptor activity) [direct assay: PMID 21518757]; step 6 (RELA DNA-binding transcription activator activity, RNA polymerase II-specific) [direct assay: PMID 21518757]

2. signaling adaptor activity, enabled by IKBKG [direct assay: PMID 27777308]
   occurs in: cytosol [PMID 11113112]
   part of: positive regulation of ubiquitin-dependent protein catabolic process [PMID 27777308]
   directly positively regulates (+) step 4 (CHUK IkappaB kinase activity) [direct assay: PMID 27777308]; step 3 (IKBKB IkappaB kinase activity) [direct assay: PMID 27777308]

3. IkappaB kinase activity, enabled by IKBKB [author statement supported by traceable reference: PMID 11297557]
   input: NFKBIA [PMID 11297557]
   occurs in: cytoplasm [PMID 9804806]
   part of: canonical NF-kappaB signal transduction [PMID 9346484]
   directly negatively regulates (-) step 5 (NFKBIA protein sequestering activity) [author statement supported by traceable reference: PMID 11297557]

4. IkappaB kinase activity, enabled by CHUK [direct assay: PMID 9244310]
   input: NFKBIA [PMID 9244310]
   occurs in: cytoplasm [PMID 30341167]
   part of: canonical NF-kappaB signal transduction [PMID 9244310]
   directly negatively regulates (-) step 5 (NFKBIA protein sequestering activity) [direct assay: PMID 9244310]

5. protein sequestering activity, enabled by NFKBIA [direct assay: PMID 1493333]
   input: NFKB1 [PMID 1493333]; RELA [PMID 1493333]
   occurs in: cytoplasm [PMID 1493333]
   part of: canonical NF-kappaB signal transduction [PMID 1493333]
   directly negatively regulates (-) step 7 (NFKB1 DNA-binding transcription factor activity, RNA polymerase II-specific) [direct assay: PMID 1493333]; step 6 (RELA DNA-binding transcription activator activity, RNA polymerase II-specific) [direct assay: PMID 1493333]

6. DNA-binding transcription activator activity, RNA polymerase II-specific, enabled by RELA [direct assay, mutant phenotype, sequence similarity: PMID 1406630, PMID 17350185, PMID 21329555, PMID 23811396, PMID 26268439, PMID 26435691]
   occurs in: nucleus [PMID 15790681, PMID 17350185, PMID 18045535, PMID 18212740, PMID 19058135, PMID 21097510, PMID 21343177, PMID 21343296, PMID 21474709, PMID 21830064, PMID 22065573, PMID 25327529, PMID 25411248, PMID 3140380, PMID 9425125]
   part of: regulation of transcription by RNA polymerase II [PMID 1406630]

7. DNA-binding transcription factor activity, RNA polymerase II-specific, enabled by NFKB1 [direct assay: PMID 17426251]
   occurs in: nucleus [PMID 11819787, PMID 16938301, PMID 25411248]
   part of: regulation of transcription by RNA polymerase II [PMID 34721373]